# HR1917
KEGG compound C15343
Also called: 4',4''-Di-2-imidazolin-2-yl-2-nitroterephthalanilide dihydrochloride

Properties:
  Formula: C26H23N7O4. 2HCl
  Exact mass: 569.1345
  Mol weight: 570.4272

Cross-references:
  CAS: 5318-78-5
  PubChem: 17396340
  ChEBI: 79845
  NIKKAJI: J2.793.901E
